Molecular pathways involved in the pathogenesis of skin cancers
Navigating the Challenges of Metallopharmaceutical Agents: Strategies and Predictive Modeling for Skin Cancer Therapy. Fernanda van Petten Vasconcelos Azevedo, et al. Pharmaceutics. 2026 Feb;18(2). PMC12943739, F2

Molecular pathways involved in the pathogenesis of skin cancers. (A) The Hedgehog signaling pathway in basal cell carcinoma. In the absence of a Hedgehog ligand (Hh), PTCH1 inhibits SMO, allowing SUFU to retain GLI proteins in the cytoplasm and prevent the transcription of target genes. The binding of the ligand activates SMO, releasing GLI protein, which then translocates into the nucleus to activate transcription. Mutations in PTCH1 or SMO activate the pathway and lead to uncontrolled gene expression, contributing to tumorigenesis. (B) Key molecular pathways in squamous cell carcinoma. Ultraviolet (UV) radiation induces mutations that stabilize and accumulate the p53 protein, triggering apoptotic pathways via BAX and APAF1 while also promoting survival through AKT and BCL2 signaling. Additional genetic alterations in CDKN2A, NOTCH1/2, EGFR, and TERT cooperate with aberrant RAS/RAF/MEK/ERK and PI3K/AKT/mTOR cascades, facilitating keratinocyte proliferation, survival, and tumor progression. (C) Melanoma signaling mechanisms. The image illustrates two interacting cell types: a keratinocyte (top left) and a melanocyte (bottom right), reflecting their crosstalk in response to UVB exposure. UVB-induced DNA damage activates p53 in keratinocytes, leading to the production of α-MSH, which binds to MC1R receptors on melanocytes. This activates the cAMP–PKA–CREB pathway and upregulates MITF, a master regulator of melanocyte survival and melanogenesis. Simultaneously, activating mutations in BRAF and NRAS, along with PI3K/mTOR and MAPK pathway activation, drive melanoma growth and progression. Image created in BioRender. Van Petten, F. (2026). https://app.biorender.com/illustrations/695d4fc40ea6a56294d93b7d (accessed on 6 January 2026); adapted from Khan (2022) [43]

Candidate Homo sapiens genes, from OCR of the figure and alias matching: PTCH1, SUFU, SMO, GLI3, GLI2, EGFR, BAX, APAF1, SRC, BAD, CCND1, POMC, MC1R, PTEN, MTOR, MITF
Candidate Mus musculus genes, from OCR of the figure and alias matching: Ptch1, Sufu, Gli1, Smo, Gli3, Gli2, Egfr, ras, Bax, Apaf1, Src, Fyn, Bad, Ccnd1, Pomc, Mc1r, Pten, Mtor, Mitf
